FABP2, fatty acid binding protein 2, intestinal (Homo sapiens)
============================================================

Lipid-related gene in the LIPID MAPS Proteome Database (LMP000912). Gene ID 2169. UniProt P12104.

Synonyms: FABPI; I-FABP
Alternate names: fatty acid-binding protein, intestinal; fatty acid-binding protein 2; intestinal-type fatty acid-binding protein
Map Location: 4q28-q31
Summary: The intracellular fatty acid-binding proteins (FABPs) belong to a multigene family with nearly twenty identified members. FABPs are divided into at least three distinct types, namely the hepatic-, intestinal- and cardiac-type. They form 14-15 kDa proteins and are thought to participate in the uptake, intracellular metabolism and/or transport of long-chain fatty acids. They may also be responsible in the modulation of cell growth and proliferation. Intestinal fatty acid-binding protein 2 gene contains four exons and is an abundant cytosolic protein in small intestine epithelial cells. This gene has a polymorphism at codon 54 that identified an alanine-encoding allele and a threonine-encoding allele. Thr-54 protein is associated with increased fat oxidation and insulin resistance. [provided by RefSeq, Jul 2008]
Function: FABP are thought to play a role in the intracellular transport of long-chain fatty acids and their acyl-CoA esters. FABP2 is probably involved in triglyceride-rich lipoprotein synthesis. Binds saturated long-chain fatty acids with a high affinity, but binds with a lower affinity to unsaturated long- chain fatty acids. FABP2 may also help maintain energy homeostasis by functioning as a lipid sensor.
Induction: By EGF.
Similarity: Belongs to the calycin superfamily. Fatty-acid binding protein (FABP) family.
Subcellular Location: Cytoplasm.
Tissue Specificity: Expressed in the small intestine and at much lower levels in the large intestine. Highest expression levels in the jejunum.
KEGG pathways: Fat digestion and absorption; PPAR signaling pathway
GO function: fatty acid binding (TAS); transporter activity (IEA)
GO process: digestion (TAS)
GO component: cytoplasm (IEA)
Domains: Calycin; Calycin-like; Cytosolic fatty-acid binding; Lipocalin/cytosolic fatty-acid binding domain